Reaction: Octadecanoyl-ACP + sn-glycerol 3-phosphate = 1-octadecanoyl-sn-glycero-3-phosphate + ACP
Not balanced or not checked.
Compounds:
- Octadecanoyl-ACP (MNXM162484; seedM:cpd15268)
- sn-glycerol 3-phosphate (MNXM66; chebi:57597), C3H7O6P, charge -2, SMILES O=P([O-])([O-])OC[C@H](O)CO
- 1-octadecanoyl-sn-glycero-3-phosphate (MNXM734212; chebi:74565), C21H41O7P, charge -2, SMILES CCCCCCCCCCCCCCCCCC(=O)OC[C@@H](O)COP(=O)([O-])[O-]
- ACP (MNXM740696; seedM:cpd11493)

The same reaction in each source database:
- ModelSEED: H+ + Glycerol-3-phosphate + Octadecanoyl-ACP = ACP + 1-octadecanoyl-sn-glycerol 3-phosphate

Names: glycerol-3-phosphate acyltransferase (C18:0); G3PAT180; glycerol-3-phosphate 1-O-acyltransferase
EC numbers: 2.3.1.15 (glycerol-3-phosphate 1-O-acyltransferase)
Source identifiers: ModelSEED rxn08551
MetaNetX MNXR135829
